Secondary alcohol (cpd11679) in ModelSEED biochemistry

formula CH2OR2, charge 0, mass 32.0; SMILES *C(*)O

Synonyms: R-CHOH-R'; a secondary alcohol; secondary alcohols

KEGG C01612; ChEBI 35681

Formed in:
- RH <=> Secondary alcohol (rxn16309)
Consumed in:
- NAD + Secondary alcohol <=> NADH + H+ + Ketone (rxn05872, EC 1.1.1.1)
- O2 + Secondary alcohol <=> H2O2 + Ketone (rxn06147, EC 1.1.3.18)
- Secondary alcohol <=> 2 H+ + Ketone (rxn16310)
- NADP + Secondary alcohol <=> NADPH + H+ + Ketone (rxn39407)
- Coenzyme F420 + Secondary alcohol <=> Reduced coenzyme F420 + Ketone (rxn40332, EC 1.1.98.5)
- NAD + Secondary alcohol <=> NADH + H+ + a ketone (rxn48644)
- NADP + Secondary alcohol <=> NADPH + H+ + a ketone (rxn49270)
- O2 + Secondary alcohol <=> H2O2 + a ketone (rxn49531)
- H+ + Secondary alcohol + oxidized coenzyme F420-(gamma-L-Glu)(n) <=> a ketone + reduced coenzyme F420-(gamma-L-Glu)(n) (rxn51036)